splicing factor U2AF 35 kDa subunit
KEGG ortholog K12836
Symbol: U2AF1

Pathways
  Spliceosome (map03040)
  Shigellosis (map05131)

Diseases
  Myelodysplastic/myeloproliferative neoplasms (H02410)
  Chronic myelomonocytic leukemia (H02411)

Functional classification
  KEGG Orthology (KO) > Brite Hierarchies > Protein families: genetic information processing > Spliceosome
  Spliceosome > Complex A > U2 snRNP components > U2 related factors
  Spliceosome > Complex B > U2 snRNP components > U2 related factors

Genes in model organisms
  Homo sapiens (human): U2AF1L5, U2AF1L4, U2AF1
  Mus musculus (house mouse): U2af1, U2af1l4
  Drosophila melanogaster (fruit fly): U2af38
  Caenorhabditis elegans (nematode): uaf-2
  Arabidopsis thaliana (thale cress): ATU2AF35A, AT3G44785, U2AF35B
  Rattus norvegicus (rat): U2af1l4, U2af1
  Danio rerio (zebrafish): u2af1
  Schizosaccharomyces pombe (fission yeast): uaf2
  Oryza sativa japonica (Japanese rice): OsC3H38, OsC3H60

References
  Zuo P and Maniatis T. The splicing factor U2AF35 mediates critical protein-protein interactions in constitutive and enhancer-dependent splicing. Genes Dev 10:1356-68 (1996) PMID:8647433
  Huang T et al. Pre-spliceosome formation in S.pombe requires a stable complex of SF1-U2AF(59)-U2AF(23). EMBO J 21:5516-26 (2002) doi:10.1093/emboj/cdf555
